MNXR95356: Acyl-CoA: diacylglycerol acyltransferase (16:0)

Reaction: hexadecanoyl-CoA + 1,2-Diacyl-sn-glycerol (1,2-di-(9Z)-octadecenoyl, 18:1(9Z)/18:1(9Z)) = CoA + Triacylglycerol (18:1(9Z)/18:1(9Z)/16:0)
Not balanced or not checked.

The same reaction in each source database:
- BiGG ACOADAGAT1819Z1819Z160 (Acyl-CoA: diacylglycerol acyltransferase (16:0)): Coenzyme A + Triacylglycerol (18:1(9Z)/18:1(9Z)/16:0) = Palmitoyl-CoA (n-C16:0CoA) + 1,2-Diacyl-sn-glycerol (1,2-di-(9Z)-octadecenoyl, 18:1(9Z)/18:1(9Z))
